Flucloxacillin sodium salt
KEGG drug D07965
Also called: Floxapen (TN)

[Properties]
* Formula: C19H16ClFN3O5S. Na
* Exact mass: 475.0381
* Mol weight: 475.85

[Efficacy]
* Antibacterial, Cell wall biosynthesis inhibitor

[Targets]
* penicillin binding protein

[Pathways of the targets]
* Peptidoglycan biosynthesis (ko00550)

[Interactions]
* Drug interaction

[Class]
* Antibacterial
* DG01710  beta-Lactam antibiotic
* DG01713  Penicillin skeleton group
* DG01480  Penicillin
* DG01779  beta-Lactamase resistant penicillin

[Classification]
* Anatomical Therapeutic Chemical (ATC) classification > J ANTIINFECTIVES FOR SYSTEMIC USE > J01 ANTIBACTERIALS FOR SYSTEMIC USE > J01C BETA-LACTAM ANTIBACTERIALS, PENICILLINS > J01CF Beta-lactamase resistant penicillins > J01CF05 Flucloxacillin
* Drug groups > Antibacterial > DG01710  beta-Lactam antibiotic > DG01713  Penicillin skeleton group > DG01480  Penicillin > DG00543  Flucloxacillin
* Drug groups > Antibacterial > DG01779  beta-Lactamase resistant penicillin > DG00543  Flucloxacillin
* Antimicrobials > Antibacterials > Cell wall biosynthesis inhibitor, beta-lactam > beta-Lactamase resistant penicillin

[Comment]
* ATC code: J01CF05
* Chemical structure group: DG00543

[Cross-references]
* CAS: 1847-24-1
* PubChem: 96024660
* LigandBox: D07965
* NIKKAJI: J53.498F
